NEB (nebulin)
Signalling relations curated in SPIKE. Organism: Homo sapiens.

Interacts with: APC (Y2H) [PMID 20936779]; SMURF2 (Y2H) [PMID 18157088]; TTN (Y2H) [PMID 16902413]; STYXL1 (Y2H) [PMID 17145710]; ACTN4 (IP) [PMID 16713569]; CAPZA1 [PMID 16902413]; TRIM63 (Y2H) [PMID 18157088]; ABI1 (IP) [PMID 15048123]